3-(7'-Methylthio)heptylmalate (cpd17421) in ModelSEED biochemistry

formula C12H20O5S, charge -2; SMILES CSCCCCCCCC(C(=O)[O-])C(O)C(=O)[O-]; InChIKey SXLJFGXGVBWOOB-UHFFFAOYSA-L

Synonyms: 3-(7'-Methylthio)heptylmalic acid; 3-(7'-methylthio)heptylmalic acid; 3-[(7'-methylsulfanyl)heptyl]malate; 3-[(7'-methylthio)heptyl]malate; 3-[(7'-methylthio)heptyl]malic acid

KEGG C17231; MetaCyc CPDQT-40

Formed in:
- 2-(7'-Methylthio)heptylmalate <=> 3-(7'-Methylthio)heptylmalate (rxn14156, EC 5.4.4.-)
- H2O + 2-[(2'-methylsulfanyl)heptyl]maleate <=> 3-(7'-Methylthio)heptylmalate (rxn46125)
Consumed in:
- 3-(7'-Methylthio)heptylmalate => CO2 + H+ + 10-Methylthio-2-decanoic acid (rxn13983, EC 1.1.1.-)
- NAD + 3-(7'-Methylthio)heptylmalate <=> NADH + H+ + 3-carboxy-10-(methylsulfanyl)-2-oxodecanoate (rxn41195)
- NAD + 3-(7'-Methylthio)heptylmalate <=> NADH + CO2 + 10-Methylthio-2-decanoic acid (rxn43133)